Organism: Homo sapiens

Regulation collected from pathway and interaction resources:
- Binding partners, no direction known: B2M [HINT, Lit-BM-17; PMID 18164932, 24117177]; COL18A1 [IntAct, Lit-BM-17; PMID 24117177]; COL3A1 [HINT, HPRD; PMID 30078642, 12105202]; PLG [HINT, HPRD; PMID 10625689, 24117177]

Intercellular roles and location: ecm, extracellular, intracellular, secreted

Target: PCOLCE
Identifier: Q15113
Protein name: Procollagen C-endopeptidase enhancer 1